pirimicarb
Electrophorus electricus, Comparative Toxicogenomics Database, MeSH C011994

Pirimicarb results in decreased activity of protein:
- ACHE (PMID 33037899)
